pyridoxine-5'-phosphate phosphohydrolase
KEGG reaction R01911

Equation
Pyridoxine + Orthophosphate <=> Pyridoxine phosphate + H2O

Compounds
- H2O (C00001, H2O)
- Orthophosphate (C00009, H3PO4)
- Pyridoxine (C00314, C8H11NO3)
- Pyridoxine phosphate (C00627, C8H12NO6P)

Substrate-product pairs
- Pyridoxine / Pyridoxine phosphate (RC00017)

Pathways
- Vitamin B6 metabolism (map00750)
- Metabolic pathways (map01100)
- Biosynthesis of cofactors (map01240)

Enzymes
- pyridoxal phosphatase (EC 3.1.3.74)

Orthologs
- pyridoxal phosphatase (PDXP, K07758): human PDXP
- pyridoxal phosphate phosphatase PHOSPHO2 (PHOSPHO2, K13248): human PHOSPHO2; Arabidopsis PEPC1, PS2, AT4G29530
- sugar-phosphatase / pyridoxal phosphatase (yigL, K28854): E. coli yigL

Cross-references
- RHEA: 25115
